Organism: Homo sapiens

Regulation collected from pathway and interaction resources:
1. LAMA5 (Laminin subunit alpha-5) acts on [this gene product] [BioGRID, CellTalkDB, Cellinker, EMBRACE, Fantom5, HINT, HPRD, ICELLNET, Ramilowski2015, STRING, connectomeDB2020, iTALK; PMID 11133776, 12244066, 33961781, 11]
2. PRKACA (cAMP-dependent protein kinase catalytic subunit alpha) acts on [this gene product] [PhosphoSite, iPTMnet; PMID 15975931, 31413112]
3. FGFR4 (Fibroblast growth factor receptor 4) acts on [this gene product] [Cellinker, Wojtowicz2020; PMID 32822567]
4. Signalling regulators without a cited paper, each acts on [this gene product]: CSNK2A1, GSK3B [PhosphoSite, iPTMnet]
5. Signalling regulators without a cited paper, each activates [this gene product]: RAP1A [Wang]
6. Phosphorylation at Ser596 by GSK3B [PhosphoSite]
7. Phosphorylation at Ser598 by CSNK2A1 [PhosphoSite]
8. Phosphorylation at Ser621 by PRKACA [PhosphoSite]
9. Binding partners, no direction known: KLHL2 [HINT, IntAct; PMID 25910212, 25416956]

Intercellular roles and location: adhesion, cell adhesion, cell surface, extracellular, intracellular, matrix adhesion, plasma membrane, plasma membrane transmembrane, receptor, transmembrane, transmembrane predicted

Target: BCAM
Identifier: P50895
Protein name: Basal cell adhesion molecule